Alpha-ribazole biosynthesis in Alkaliphilus metalliredigens (strain QYMF)

Class: Nucleoside biosynthesis

Sub-pathway: alpha-ribazole from 5,6-dimethylbenzimidazole
Step 1 of 2: Nicotinate-nucleotide--dimethylbenzimidazole phosphoribosyltransferase, gene cobT (Amet_0464), UniProt A6TKH4, EC 2.4.2.21
  5,6-dimethylbenzimidazole + nicotinate beta-D-ribonucleotide = alpha-ribazole 5'-phosphate + nicotinate + H(+) [RHEA:11196]
  Function: Catalyzes the synthesis of alpha-ribazole-5'-phosphate from nicotinate mononucleotide (NAMN) and 5,6-dimethylbenzimidazole (DMB).
  Evidence for the pathway: by sequence model
